source.raw (SBML model, repository sybila/biodivine-boolean-models) (part 1 of 2)


Species
- Acidosis: levels 0-1. Acidosis is an input node marked with an auto-regulation.
- AKT: levels 0-1
- AMP_ATP: levels 0-1
- AMPK: levels 0-1
- Androgen: levels 0-1. Androgen is an input node marked with an auto-regulation.
- Apoptosis: levels 0-1
- AR: levels 0-1
- ATM: levels 0-1
- ATR: levels 0-1
- AXIN1: levels 0-1
- BAD: levels 0-1
- Bak: levels 0-1
- BAX: levels 0-1
- BCL2: levels 0-1
- Bcl_XL: levels 0-1
- beta_catenin: levels 0-1
- BIRC5: levels 0-1
- BRCA1: levels 0-1
- BRCA2: levels 0-1
- Carcinogen: levels 0-1. Carcinogen is an input node marked with an auto-regulation.
- Caspase8: levels 0-1
- Caspase9: levels 0-1
- CDH2: levels 0-1
- cFLAR: levels 0-1
- CHK1_2: levels 0-1
- COX4I2: levels 0-1
- CyclinB: levels 0-1
- CyclinD: levels 0-1
- CytoC: levels 0-1
- APAF1: levels 0-1
- DAXX: levels 0-1
- DNA_Damage: levels 0-1
- DNA_Repair: levels 0-1
- Dsh: levels 0-1
- E2F1: levels 0-1
- E_cadherin: levels 0-1
- eEF2: levels 0-1
- eEF2K: levels 0-1
- EMT: levels 0-1
- EP300: levels 0-1
- ERG: levels 0-1
- ERK: levels 0-1
- ETS1: levels 0-1
- ETV1: levels 0-1
- EZH2: levels 0-1
- FADD: levels 0-1
- FOS: levels 0-1
- JUN: levels 0-1
- FOXA1: levels 0-1
- FOXO: levels 0-1
- EGF: levels 0-1. EGF is an input node marked with an auto-regulation.
- EGFR: levels 0-1
- FGF: levels 0-1. FGF is an input node marked with an auto-regulation.
- FGFR3: levels 0-1
- FRS2: levels 0-1
- GADD45: levels 0-1
- GLI: levels 0-1
- GLUT1: levels 0-1
- GSH: levels 0-1
- GSK3: levels 0-1
- HIF1: levels 0-1
- HSPs: levels 0-1
- Hypoxia: levels 0-1. Hypoxia is an input node marked with an auto-regulation.
- IDH1: levels 0-1
- Invasion: levels 0-1
- IKK: levels 0-1
- JNK: levels 0-1
- Lactic_acid: levels 0-1
- LDHA: levels 0-1
- MAP3K1_3: levels 0-1
- MDM2: levels 0-1
- MED12: levels 0-1
- MEK1_2: levels 0-1
- Metastasis: levels 0-1
- Migration: levels 0-1
- ZBTB17: levels 0-1
- mTORC2: levels 0-1
- MXI1: levels 0-1
- MYC: levels 0-1
- MYC_MAX: levels 0-1
- NCOA3: levels 0-1
- NCOR1: levels 0-1
- NCOR2: levels 0-1
- NF1: levels 0-1
- NF_kB: levels 0-1
- Nutrients: levels 0-1. Nutrients is an input node marked with an auto-regulation.
- p14ARF: levels 0-1
- p15: levels 0-1
- p21: levels 0-1
- p38: levels 0-1
- p53: levels 0-1
- p70S6kab: levels 0-1
- p90RSK: levels 0-1
- PDK1: levels 0-1
- PHDs: levels 0-1
- PI3K: levels 0-1
- PIP3: levels 0-1
- PKC: levels 0-1
- Proliferation: levels 0-1
- PTCH1: levels 0-1
- PTEN: levels 0-1
- RAF: levels 0-1
- RAGS: levels 0-1
- RAS: levels 0-1
- RB1: levels 0-1
- Rheb: levels 0-1
- ROS: levels 0-1
- RTK: levels 0-1
- RUNX2: levels 0-1
- SHH: levels 0-1
- Slug: levels 0-1
- SMAD: levels 0-1
- SMO: levels 0-1
- Snail: levels 0-1
- SPOP: levels 0-1. SPOP is an input node marked with an auto-regulation.
- TAK1: levels 0-1
- TCF: levels 0-1
- TERT: levels 0-1
- TGFb: levels 0-1. TGFb is an input node marked with an auto-regulation.
- TGFBR: levels 0-1
- fused_event: levels 0-1. fused_event is an input node marked with an auto-regulation.
- TNFalpha: levels 0-1. TNFalpha is an input node marked with an auto-regulation.
- TSC1_2: levels 0-1
- TWIST1: levels 0-1
- VEGF: levels 0-1
- VHL: levels 0-1
- WNT: levels 0-1
- YWHAZ: levels 0-1
- AR_ERG: levels 0-1
- BMP2: levels 0-1
- Caspase3: levels 0-1
- NKX3_1: levels 0-1
- mTORC1: levels 0-1

Logical rules
- Acidosis: level 1 if Acidosis = 1; otherwise 0
   inputs: Acidosis (activates)
- AKT: level 1 if HSPs = 0 and PIP3 = 1 and PTCH1 = 0 or HSPs = 1 and PTCH1 = 0; otherwise 0
   inputs: HSPs (activates), PIP3 (activates), PTCH1 (inhibits)
- AMP_ATP: level 1 if Nutrients = 0; otherwise 0
   inputs: Nutrients (inhibits)
- AMPK: level 1 if AMP_ATP = 0 and ATM = 0 and ATR = 0 and EGFR = 0 and FGFR3 = 0 and HIF1 = 1 or AMP_ATP = 0 and ATM = 0 and ATR = 1 and EGFR = 0 and FGFR3 = 0 or AMP_ATP = 0 and ATM = 1 and EGFR = 0 and FGFR3 = 0 or AMP_ATP = 1 and EGFR = 0 and FGFR3 = 0; otherwise 0
   inputs: AMP_ATP (activates), ATM (activates), ATR (activates), EGFR (inhibits), FGFR3 (inhibits), HIF1 (activates)
- Androgen: level 1 if Androgen = 1; otherwise 0
   inputs: Androgen (activates)
- Apoptosis: level 1 if Caspase8 = 0 and Caspase9 = 0 and Caspase3 = 1 or Caspase8 = 0 and Caspase9 = 1 or Caspase8 = 1; otherwise 0
   inputs: Caspase8 (activates), Caspase9 (activates), Caspase3 (activates)
- AR: level 1 if Androgen = 1 and EP300 = 0 and EZH2 = 0 and GLI = 0 and HSPs = 0 and MDM2 = 0 and NCOA3 = 0 and NCOR1 = 0 and NCOR2 = 0 and PKC = 0 and PTEN = 0 and SMAD = 0 and NKX3_1 = 1 or Androgen = 1 and EP300 = 0 and EZH2 = 0 and GLI = 0 and HSPs = 0 and MDM2 = 0 and NCOA3 = 0 and NCOR1 = 0 and NCOR2 = 0 and PKC = 0 and PTEN = 0 and SMAD = 1 or Androgen = 1 and EP300 = 0 and EZH2 = 0 and GLI = 0 and HSPs = 0 and MDM2 = 0 and NCOA3 = 0 and NCOR1 = 0 and NCOR2 = 0 and PKC = 1 and PTEN = 0 or Androgen = 1 and EP300 = 0 and EZH2 = 0 and GLI = 0 and HSPs = 0 and MDM2 = 0 and NCOA3 = 1 and NCOR1 = 0 and NCOR2 = 0 and PTEN = 0 or Androgen = 1 and EP300 = 0 and EZH2 = 0 and GLI = 0 and HSPs = 1 and MDM2 = 0 and NCOR1 = 0 and NCOR2 = 0 and PTEN = 0 or Androgen = 1 and EP300 = 0 and EZH2 = 0 and GLI = 1 and MDM2 = 0 and NCOR1 = 0 and NCOR2 = 0 and PTEN = 0 or Androgen = 1 and EP300 = 0 and EZH2 = 1 and MDM2 = 0 and NCOR1 = 0 and NCOR2 = 0 and PTEN = 0 or Androgen = 1 and EP300 = 1 and MDM2 = 0 and NCOR1 = 0 and NCOR2 = 0 and PTEN = 0; otherwise 0
   inputs: Androgen (activates), EP300 (activates), EZH2 (activates), GLI (activates), HSPs (activates), MDM2 (inhibits), NCOA3 (activates), NCOR1 (inhibits), NCOR2 (inhibits), PKC (activates), PTEN (inhibits), SMAD (activates), NKX3_1 (activates)
- ATM: level 1 if DNA_Damage = 1; otherwise 0
   inputs: DNA_Damage (activates)
- ATR: level 1 if DNA_Damage = 0 and p14ARF = 1 or DNA_Damage = 1; otherwise 0
   inputs: DNA_Damage (activates), p14ARF (activates)
- AXIN1: level 1 if GSK3 = 1; otherwise 0
   inputs: GSK3 (activates)
- BAD: level 1 if AKT = 0 and HIF1 = 0 and p90RSK = 0 and RAF = 0 and YWHAZ = 0; otherwise 0
   inputs: AKT (inhibits), HIF1 (inhibits), p90RSK (inhibits), RAF (inhibits), YWHAZ (inhibits)
- Bak: level 1 if Caspase8 = 1; otherwise 0
   inputs: Caspase8 (activates)
- BAX: level 1 if BCL2 = 0 and ETS1 = 0 and HIF1 = 0 and JNK = 0 and p53 = 1 and YWHAZ = 0 or BCL2 = 0 and ETS1 = 0 and HIF1 = 0 and JNK = 1 and YWHAZ = 0; otherwise 0
   inputs: BCL2 (inhibits), ETS1 (inhibits), HIF1 (inhibits), JNK (activates), p53 (activates), YWHAZ (inhibits)
- BCL2: level 1 if BAD = 0 and BAX = 0 and DAXX = 0 and HSPs = 0 and NF_kB = 0 and p53 = 0 and RUNX2 = 1 or BAD = 0 and BAX = 0 and DAXX = 0 and HSPs = 0 and NF_kB = 1 and p53 = 0 or BAD = 0 and BAX = 0 and DAXX = 0 and HSPs = 1 and p53 = 0; otherwise 0
   inputs: BAD (inhibits), BAX (inhibits), DAXX (inhibits), HSPs (activates), NF_kB (activates), p53 (inhibits), RUNX2 (activates)
- Bcl_XL: level 1 if AR = 1 and BAD = 0 and p53 = 0; otherwise 0
   inputs: AR (activates), BAD (inhibits), p53 (inhibits)
- beta_catenin: level 1 if AXIN1 = 0 and EZH2 = 0 and GSK3 = 0 and p53 = 0 and YWHAZ = 1 or AXIN1 = 0 and EZH2 = 1 and GSK3 = 0 and p53 = 0; otherwise 0
   inputs: AXIN1 (inhibits), EZH2 (activates), GSK3 (inhibits), p53 (inhibits), YWHAZ (activates)
- BIRC5: level 1 if HSPs = 1 and p53 = 0; otherwise 0
   inputs: HSPs (activates), p53 (inhibits)
- BRCA1: level 1 if ATM = 0 and ATR = 0 and CyclinD = 0 and E2F1 = 1 and Caspase3 = 0 or ATM = 0 and ATR = 1 and CyclinD = 0 and Caspase3 = 0 or ATM = 1 and CyclinD = 0 and Caspase3 = 0; otherwise 0
   inputs: ATM (activates), ATR (activates), CyclinD (inhibits), E2F1 (activates), Caspase3 (inhibits)
- BRCA2: level 1 if ATM = 1 and ATR = 1 and EP300 = 1; otherwise 0
   inputs: ATM (activates), ATR (activates), EP300 (activates)
- Carcinogen: level 1 if Carcinogen = 1; otherwise 0
   inputs: Carcinogen (activates)
- Caspase8: level 1 if cFLAR = 0 and FADD = 1; otherwise 0
   inputs: cFLAR (inhibits), FADD (activates)
- Caspase9: level 1 if AKT = 0 and BIRC5 = 0 and CytoC = 1 and APAF1 = 1 and PTCH1 = 1 or AKT = 0 and BIRC5 = 1 and CytoC = 1 and APAF1 = 1; otherwise 0
   inputs: AKT (inhibits), BIRC5 (activates), CytoC (activates), APAF1 (activates), PTCH1 (activates)
- CDH2: level 1 if TWIST1 = 1; otherwise 0
   inputs: TWIST1 (activates)
- cFLAR: level 1 if AKT = 0 and AR = 1 and JNK = 0 or AKT = 1 and JNK = 0; otherwise 0
   inputs: AKT (activates), AR (activates), JNK (inhibits)
- CHK1_2: level 1 if ATM = 1 and ATR = 1 and BRCA1 = 1; otherwise 0
   inputs: ATM (activates), ATR (activates), BRCA1 (activates)
- COX4I2: level 1 if HIF1 = 1; otherwise 0
   inputs: HIF1 (activates)
- CyclinB: level 1 if E2F1 = 1 and p21 = 0; otherwise 0
   inputs: E2F1 (activates), p21 (inhibits)
- CyclinD: level 1 if FOXO = 0 and GLI = 0 and GSK3 = 0 and MYC_MAX = 1 and NF_kB = 0 and p15 = 0 and p21 = 0 and TCF = 1 or FOXO = 0 and GLI = 0 and GSK3 = 0 and MYC_MAX = 1 and NF_kB = 1 and p15 = 0 and p21 = 0 or FOXO = 0 and GLI = 1 and GSK3 = 0 and MYC_MAX = 1 and p15 = 0 and p21 = 0; otherwise 0
   inputs: FOXO (inhibits), GLI (activates), GSK3 (inhibits), MYC_MAX (activates), NF_kB (activates), p15 (inhibits), p21 (inhibits), TCF (activates)
- CytoC: level 1 if AKT = 0 and Bak = 0 and BAX = 0 and BCL2 = 0 and Bcl_XL = 0 and Caspase8 = 0 and p53 = 1 or AKT = 0 and Bak = 0 and BAX = 0 and BCL2 = 0 and Bcl_XL = 0 and Caspase8 = 1 or AKT = 0 and Bak = 0 and BAX = 1 and BCL2 = 0 and Bcl_XL = 0 or AKT = 0 and Bak = 1 and BCL2 = 0 and Bcl_XL = 0; otherwise 0
   inputs: AKT (inhibits), Bak (activates), BAX (activates), BCL2 (inhibits), Bcl_XL (inhibits), Caspase8 (activates), p53 (activates)
- APAF1: level 1 if AKT = 0 and Bak = 0 and BAX = 0 and BCL2 = 0 and Bcl_XL = 0 and Caspase8 = 0 and HSPs = 0 and p53 = 1 or AKT = 0 and Bak = 0 and BAX = 0 and BCL2 = 0 and Bcl_XL = 0 and Caspase8 = 0 and HSPs = 1 or AKT = 0 and Bak = 0 and BAX = 0 and BCL2 = 0 and Bcl_XL = 0 and Caspase8 = 1 or AKT = 0 and Bak = 0 and BAX = 1 and BCL2 = 0 and Bcl_XL = 0 or AKT = 0 and Bak = 1 and BCL2 = 0 and Bcl_XL = 0; otherwise 0
   inputs: AKT (inhibits), Bak (activates), BAX (activates), BCL2 (inhibits), Bcl_XL (inhibits), Caspase8 (activates), HSPs (activates), p53 (activates)
- DAXX: level 1 if ATM = 0 and ATR = 0 and SPOP = 0; otherwise 0
   inputs: ATM (inhibits), ATR (inhibits), SPOP (inhibits)
- DNA_Damage: level 1 if Carcinogen = 1 and SPOP = 0; otherwise 0
   inputs: Carcinogen (activates), SPOP (inhibits)
- DNA_Repair: level 1 if ATM = 1 and ATR = 1 and BRCA1 = 0 and BRCA2 = 0 and p14ARF = 1 or ATM = 1 and ATR = 1 and BRCA1 = 0 and BRCA2 = 1 or ATM = 1 and ATR = 1 and BRCA1 = 1; otherwise 0
   inputs: ATM (activates), ATR (activates), BRCA1 (activates), BRCA2 (activates), p14ARF (activates)
- Dsh: level 1 if WNT = 1; otherwise 0
   inputs: WNT (activates)
- E2F1: level 1 if AR = 1 and MXI1 = 0 and RB1 = 0; otherwise 0
   inputs: AR (activates), MXI1 (inhibits), RB1 (inhibits)
- E_cadherin: level 1 if beta_catenin = 0 and ERG = 0 and NF_kB = 0 and Slug = 0 and Snail = 0 and AR_ERG = 1 or beta_catenin = 1 and ERG = 0 and NF_kB = 0 and Slug = 0 and Snail = 0; otherwise 0
   inputs: beta_catenin (activates), ERG (inhibits), NF_kB (inhibits), Slug (inhibits), Snail (inhibits), AR_ERG (activates)
- eEF2: level 1 if eEF2K = 0; otherwise 0
   inputs: eEF2K (inhibits)
- eEF2K: level 1 if p70S6kab = 0 and p90RSK = 1 or p70S6kab = 1; otherwise 0
   inputs: p70S6kab (activates), p90RSK (activates)
- EMT: level 1 if CDH2 = 1 and E_cadherin = 0 and FOXA1 = 0; otherwise 0
   inputs: CDH2 (activates), E_cadherin (inhibits), FOXA1 (inhibits)
- EP300: level 1 if AKT = 1; otherwise 0
   inputs: AKT (activates)
- ERG: level 1 if ERK = 1; otherwise 0
   inputs: ERK (activates)
- ERK: level 1 if MEK1_2 = 0 and RAF = 1 or MEK1_2 = 1; otherwise 0
   inputs: MEK1_2 (activates), RAF (activates)
- ETS1: level 1 if ERK = 0 and p53 = 0 and RTK = 1 or ERK = 1 and p53 = 0; otherwise 0
   inputs: ERK (activates), p53 (inhibits), RTK (activates)
- ETV1: level 1 if ETS1 = 0 and MEK1_2 = 1 or ETS1 = 1; otherwise 0
   inputs: ETS1 (activates), MEK1_2 (activates)
- EZH2: level 1 if AKT = 1 and E2F1 = 1 and ERG = 0 and AR_ERG = 1 or AKT = 1 and E2F1 = 1 and ERG = 1; otherwise 0
   inputs: AKT (activates), E2F1 (activates), ERG (activates), AR_ERG (activates)
- FADD: level 1 if MAP3K1_3 = 0 and PTCH1 = 0 and SHH = 0 and TNFalpha = 1 or MAP3K1_3 = 0 and PTCH1 = 1 and SHH = 0; otherwise 0
   inputs: MAP3K1_3 (inhibits), PTCH1 (activates), SHH (inhibits), TNFalpha (activates)
- FOS: level 1 if AR = 0 and ERK = 0 and ETS1 = 1 or AR = 0 and ERK = 1 or AR = 1; otherwise 0
   inputs: AR (activates), ERK (activates), ETS1 (activates)
- JUN: level 1 if AR = 0 and ETS1 = 0 and JNK = 1 or AR = 0 and ETS1 = 1 or AR = 1; otherwise 0
   inputs: AR (activates), ETS1 (activates), JNK (activates)
- FOXA1: level 1 if FOXO = 1; otherwise 0
   inputs: FOXO (activates)
- FOXO: level 1 if AKT = 0 and JNK = 1; otherwise 0
   inputs: AKT (inhibits), JNK (activates)
- EGF: level 1 if EGF = 1; otherwise 0
   inputs: EGF (activates)
- EGFR: level 1 if Androgen = 0 and EGF = 1 and FRS2 = 0 and TGFBR = 0 or Androgen = 1 and FRS2 = 0 and TGFBR = 0; otherwise 0
   inputs: Androgen (activates), EGF (activates), FRS2 (inhibits), TGFBR (inhibits)
- FGF: level 1 if FGF = 1; otherwise 0
   inputs: FGF (activates)
- FGFR3: level 1 if FGF = 1 and FRS2 = 0 and PKC = 0 and TGFBR = 0; otherwise 0
   inputs: FGF (activates), FRS2 (inhibits), PKC (inhibits), TGFBR (inhibits)
- FRS2: level 1 if ERK = 0 and EGFR = 1 and FGFR3 = 1 and FRS2 = 0 and TGFBR = 0; otherwise 0
   inputs: ERK (inhibits), EGFR (activates), FGFR3 (activates), FRS2 (inhibits), TGFBR (inhibits)
- GADD45: level 1 if p53 = 0 and SMAD = 1 or p53 = 1; otherwise 0
   inputs: p53 (activates), SMAD (activates)
- GLI: level 1 if SMO = 0 and SPOP = 0 and WNT = 1 or SMO = 1 and SPOP = 0; otherwise 0
   inputs: SMO (activates), SPOP (inhibits), WNT (activates)
- GLUT1: level 1 if AKT = 0 and HIF1 = 0 and MYC_MAX = 1 and Nutrients = 1 or AKT = 0 and HIF1 = 1 and Nutrients = 1 or AKT = 1 and Nutrients = 1; otherwise 0
   inputs: AKT (activates), HIF1 (activates), MYC_MAX (activates), Nutrients (activates)
- GSH: level 1 if MYC_MAX = 0 and NF_kB = 0 and p21 = 1 or MYC_MAX = 0 and NF_kB = 1 or MYC_MAX = 1; otherwise 0
   inputs: MYC_MAX (activates), NF_kB (activates), p21 (activates)
- GSK3: level 1 if AKT = 0 and Dsh = 0 and MEK1_2 = 1 and mTORC2 = 0 and p90RSK = 0; otherwise 0
   inputs: AKT (inhibits), Dsh (inhibits), MEK1_2 (activates), mTORC2 (inhibits), p90RSK (inhibits)
- HIF1: level 1 if FOXO = 0 and HSPs = 0 and Hypoxia = 0 and mTORC2 = 0 and MYC_MAX = 0 and p53 = 0 and PHDs = 0 and VHL = 0 and mTORC1 = 1 or FOXO = 0 and HSPs = 0 and Hypoxia = 0 and mTORC2 = 0 and MYC_MAX = 1 and p53 = 0 and PHDs = 0 and VHL = 0 or FOXO = 0 and HSPs = 0 and Hypoxia = 0 and mTORC2 = 1 and p53 = 0 and PHDs = 0 and VHL = 0 or FOXO = 0 and HSPs = 0 and Hypoxia = 1 and p53 = 0 and PHDs = 0 and VHL = 0 or FOXO = 0 and HSPs = 1 and p53 = 0 and PHDs = 0 and VHL = 0; otherwise 0
   inputs: FOXO (inhibits), HSPs (activates), Hypoxia (activates), mTORC2 (activates), MYC_MAX (activates), p53 (inhibits), PHDs (inhibits), VHL (inhibits), mTORC1 (activates)
- HSPs: level 1 if AKT = 0 and BRCA1 = 0 and Carcinogen = 0 and E2F1 = 0 and FOXA1 = 0 and PKC = 1 or AKT = 0 and BRCA1 = 0 and Carcinogen = 0 and E2F1 = 0 and FOXA1 = 1 or AKT = 0 and BRCA1 = 0 and Carcinogen = 1 and E2F1 = 0; otherwise 0
   inputs: AKT (inhibits), BRCA1 (inhibits), Carcinogen (activates), E2F1 (inhibits), FOXA1 (activates), PKC (activates)
- Hypoxia: level 1 if Hypoxia = 1; otherwise 0
   inputs: Hypoxia (activates)
- IDH1: level 1 if FOXA1 = 0 and mTORC2 = 0 and SMAD = 1 or FOXA1 = 0 and mTORC2 = 1 or FOXA1 = 1; otherwise 0
   inputs: FOXA1 (activates), mTORC2 (activates), SMAD (activates)
- Invasion: level 1 if beta_catenin = 0 and CDH2 = 1 and SMAD = 1 or beta_catenin = 1; otherwise 0
   inputs: beta_catenin (activates), CDH2 (activates), SMAD (activates)
- IKK: level 1 if AKT = 0 and ETS1 = 0 and mTORC2 = 1 and p53 = 0 and PHDs = 0 and PKC = 0 and TAK1 = 1 or AKT = 0 and ETS1 = 0 and mTORC2 = 1 and p53 = 0 and PHDs = 0 and PKC = 1 or AKT = 0 and ETS1 = 1 and mTORC2 = 1 and p53 = 0 and PHDs = 0 or AKT = 1 and ETS1 = 0 and p53 = 0 and PHDs = 0 and PKC = 0 and TAK1 = 1 or AKT = 1 and ETS1 = 0 and p53 = 0 and PHDs = 0 and PKC = 1 or AKT = 1 and ETS1 = 1 and p53 = 0 and PHDs = 0; otherwise 0
   inputs: AKT (activates), ETS1 (activates), mTORC2 (activates), p53 (inhibits), PHDs (inhibits), PKC (activates), TAK1 (activates)
- JNK: level 1 if ATM = 0 and ERK = 0 and GADD45 = 0 and MAP3K1_3 = 0 and p38 = 0 and TAK1 = 1 or ATM = 0 and ERK = 0 and GADD45 = 0 and MAP3K1_3 = 1 and p38 = 0 or ATM = 0 and ERK = 0 and GADD45 = 1 and p38 = 0 or ATM = 1 and ERK = 0 and p38 = 0; otherwise 0
   inputs: ATM (activates), ERK (inhibits), GADD45 (activates), MAP3K1_3 (activates), p38 (inhibits), TAK1 (activates)